Ortholog: molybdopterin synthase catalytic subunit
KEGG ortholog K03635
Symbol: MOCS2B, moaE
EC: 2.8.1.12

[Reactions catalysed]
* Precursor Z + 2 Thiocarboxy-[sulfur-carrier protein] <=> Molybdopterin + 2 Sulfur-carrier protein (R09395)

[Pathways]
* Folate biosynthesis (map00790)
* Metabolic pathways (map01100)
* Biosynthesis of cofactors (map01240)
* Sulfur relay system (map04122)

[Modules]
* Molybdenum cofactor biosynthesis, GTP => molybdenum cofactor (M00880)

[Diseases]
* Molybdenum cofactor deficiency (H02311)

[Functional classification]
* Enzymes > 2. Transferases > 2.8  Transferring sulfur-containing groups > 2.8.1  Sulfurtransferases > 2.8.1.12  molybdopterin synthase

[Genes in model organisms]
* Homo sapiens (human): MOCS2
* Mus musculus (house mouse): Mocs2
* Drosophila melanogaster (fruit fly): Mocs2B
* Caenorhabditis elegans (nematode): nmrk-1
* Arabidopsis thaliana (thale cress): AT2G43760
* Escherichia coli K-12 MG1655: moaE
* Bacillus subtilis subsp. subtilis 168: moaE
* Rattus norvegicus (rat): Mocs2
* Danio rerio (zebrafish): 103911725
* Oryza sativa japonica (Japanese rice): MOCS2
* Mycobacterium tuberculosis H37Rv: moaE2, moaE1
* Pseudomonas aeruginosa PAO1: moaE
* Synechocystis sp. PCC 6803: moaE

[Cross-references]
* COG: COG0314
* GO: 0030366

[References]
* Leimkuhler S et al. Mechanistic studies of human molybdopterin synthase reaction and characterization of mutants identified in group B patients of molybdenum cofactor deficiency. J Biol Chem 278:26127-34 (2003) doi:10.1074/jbc.M303092200
